Target: LGR5
Organism: Homo sapiens
Identifier: O75473
Protein name: Leucine-rich repeat-containing G protein-coupled receptor 5

Regulation collected from pathway and interaction resources:
RSPO1 (R-spondin-1) activates LGR5 [CellPhoneDB, CellTalkDB, Fantom5, Guide2Pharma, HINT, HPMR, ICELLNET, IntAct, Ramilowski2015, connectomeDB2020, iTALK, scConnect; PMID 21693646, 24349440, 23756651, 23809763]
RSPO3 (R-spondin-3) activates LGR5 [CellPhoneDB, CellTalkDB, EMBRACE, Fantom5, Guide2Pharma, HPMR, ICELLNET, Ramilowski2015, SIGNOR, connectomeDB2020, iTALK, scConnect; PMID 21693640, 21693646, 29405118, 29769720]
RSPO2 (R-spondin-2) activates LGR5 [CellPhoneDB, CellTalkDB, EMBRACE, Fantom5, Guide2Pharma, HPMR, ICELLNET, Ramilowski2015, SIGNOR, connectomeDB2020, iTALK, scConnect; PMID 2169364621693640, 21693646, 29769720]
RSPO4 (R-spondin-4) activates LGR5 [CellPhoneDB, CellTalkDB, Fantom5, Guide2Pharma, HPMR, ICELLNET, Ramilowski2015, connectomeDB2020, iTALK, scConnect; PMID 2169364621693640, 21693646]
WNT3A (Protein Wnt-3a) acts on LGR5 [CellTalkDB; PMID 22473993]
AR (Androgen receptor) regulates transcription of LGR5 [HTRIdb; PMID 20610535]
NEUROG1 (Neurogenin-1) induces transcription of LGR5 [ExTRI, NTNU.Curated; PMID 19813087]
OLIG2 (Oligodendrocyte transcription factor 2) induces transcription of LGR5 [TRRUST, DoRothEA confidence D; PMID 23793848]
TCF4 (Transcription factor 4) induces transcription of LGR5 [ENCODE-proximal, TRRUST, DoRothEA confidence D; PMID 21436631]
TFAP4 (Transcription factor AP-4) induces transcription of LGR5 [ExTRI, NTNU.Curated; PMID 23752226]
hsa-miR-142-3p targets the mRNA of LGR5 [miRTarBase; PMID 23619912]
Small molecules without a cited paper, each acts on LGR5: 3385 [CancerDrugsDB]

Intercellular roles and location: cell surface, extracellular, intracellular, plasma membrane, plasma membrane transmembrane, receptor, transmembrane